A KEGG ortholog group

Pathways:
- Shigellosis (map05131)

Diseases:
- Peeling skin syndrome (H00737)

Functional classification:
- KEGG Orthology (KO) > Brite Hierarchies > Protein families: metabolism > Peptidases and inhibitors
- Peptidases and inhibitors > Peptidase inhibitors > Family I27: calpastatin family

Name of this ortholog: calpastatin
KEGG ortholog K04281
Symbol: CAST

Genes in model organisms:
- Homo sapiens (human): CAST
- Mus musculus (house mouse): Cast
- Rattus norvegicus (rat): Cast
- Danio rerio (zebrafish): cast

Cross-references:
- GO: 0004869

References:
- Zhu H et al. Cloning and characterization of a novel isoform of calpastatin in human adult testis. Acta Pharmacol Sin 23:450-4 (2002) PMID:11978196
